MNXR122988: malonyl-S-ACP:biotin-protein carboxyltransferase

Reaction: N(6)-biotinyl-L-lysine residue + a malonyl-[holo malonate decarboxylase acyl-carrier protein] = carboxybiotinyl-L-lysine residue + S-acetyl-O-[2'-(5-phosphoribosyl)-3'-dephospho-CoA]-L-serine(3-) residue
Mass and charge balanced.
Compounds:
- N(6)-biotinyl-L-lysine residue (MNXM145588; chebi:83144), C16H26N4O3S*2, charge 0, SMILES [*]N[C@@H](CCCCNC(=O)CCCC[C@@H]1SC[C@@H]2NC(=O)N[C@@H]21)C([*])=O
- a malonyl-[holo malonate decarboxylase acyl-carrier protein] (MNXM7505; metacycM:Malonate-Decarboxylases-Malonyl-Form), C32H45N8O24P3S*2, charge -4, SMILES [*]N[C@@H](COP(=O)([O-])OC[C@H]1O[C@H](O[C@@H]2[C@H](O)[C@@H](COP(=O)([O-])OP(=O)([O-])OCC(C)(C)[C@@H](O)C(=O)NCCC(=O)NCCSC(=O)CC(=O)[O-])O[C@H]2N2C=NC3=C2N=CN=C3N)[C@H](O)[C@@H]1O)C([*])=O
- carboxybiotinyl-L-lysine residue (MNXM145758; chebi:83145), C17H25N4O5S*2, charge -1, SMILES [*]N[C@@H](CCCCNC(=O)CCCC[C@@H]1SC[C@H]2[C@@H]1NC(=O)N2C(=O)[O-])C([*])=O
- S-acetyl-O-[2'-(5-phosphoribosyl)-3'-dephospho-CoA]-L-serine(3-) residue (MNXM730565; chebi:137976), C31H46N8O22P3S*2, charge -3, SMILES [*]N[C@@H](COP(=O)([O-])OC[C@H]1O[C@H](O[C@@H]2[C@H](O)[C@@H](COP(=O)([O-])OP(=O)([O-])OCC(C)(C)[C@@H](O)C(=O)NCCC(=O)NCCSC(C)=O)O[C@H]2N2C=NC3=C2N=CN=C3N)[C@H](O)[C@@H]1O)C([*])=O
EC numbers: 2.1.3.10 (malonyl-S-ACP:biotin-protein carboxyltransferase)

The same reaction in each source database:
- MetaCyc RXN-9775: a malonyl-[holo malonate decarboxylase acyl-carrier protein] + [a biotinylated MadF protein] => an acetyl-[holo malonate decarboxylase acyl-carrier protein] + [a carboxylated biotinylated MadF protein]
